Automatic matches of the figure's words to Homo sapiens gene names (unchecked): RRM1, CHEK1, RPA1, RPA2, RPA3, DNMT1, RB1, ATR, CDK1, CCNB1, CCNA2, CCNB2, PARP1, MATR3, LMNB1, DDX21, POLD2, PCLAF, POLD1, POLD4, DTL, RRM2, TK1, GMNN, SLBP, FBXO5

Caption: Schematic summary of gemcitabine-induced cellular responses in sensitive (red nodes) versus resistant (green nodes), or both (orange nodes) cells. Dotted line indicates signaling pathway yet to be established in detail. Created in BioRender. Tam, W. (2025) https://BioRender.com/jgju7ac
Paper: MS CETSA deep functional proteomics uncovers DNA repair programs leading to gemcitabine resistance. Ying Yu Liang, et al. Nat Commun. 2025;16(NA). PMC12059070, F7
Pathway figure: Gemcitabine-induced cellular responses
